EC 2.6.1.104: 3-dehydro-glucose-6-phosphate-glutamate transaminase (BRENDA)
Reaction: kanosamine 6-phosphate + 2-oxoglutarate = 3-dehydro-D-glucose 6-phosphate + L-glutamate
Class: Transferases > Transferring nitrogenous groups > Transaminases
Synonyms: 3-oxo-glucose-6-phosphate:glutamate aminotransferase, ntdA
BRENDA pathways: kanosamine biosynthesis II
MetaCyc pathways: kanosamine biosynthesis II

Protein in Bacillus subtilis: ntdA (O07566) [Vetter 2013, van Straaten 2013]
Natural substrates and products in Bacillus subtilis: kanosamine 6-phosphate + 2-oxoglutarate -> 3-dehydro-D-glucose 6-phosphate + L-glutamate (the enzyme is involved in a kanosamine biosynthesis pathway) [Vetter 2013]
Substrates and products in Bacillus subtilis: kanosamine 6-phosphate + 2-oxoglutarate -> 3-dehydro-D-glucose 6-phosphate + L-glutamate [Vetter 2013]
Cofactors in Bacillus subtilis: pyridoxal 5'-phosphate (a pyridoxal-phosphate protein) [Vetter 2013]
Function in Bacillus subtilis: physiological function (the enzyme is involved in a kanosamine biosynthesis pathway) [Vetter 2013]
Crystal structure in Bacillus subtilis: enzyme shares the common type 1 aspartate aminotransferase fold with residues from both monomers forming the active site. The structure of the enzyme alone reveals the internal aldimine form of NtdA with the cofactor pyridoxal phosphate covalently attached to Lys247. The addition of glutamate results in formation of pyridoxamine phosphate. Co-crystallization with kanosamine 6-phosphate results in the formation of the external aldimine. Only alpha-D-kanosamine 6-phosphate is observed in the active site of NtdA, not the beta-anomer [van Straaten 2013]
Cloning in Bacillus subtilis: expression of the N-terminal hexahistidine-tagged protein in Escherichia coli [Vetter 2013]; expression in Escherichia coli [van Straaten 2013]
Names used in Bacillus subtilis: 3-oxo-glucose-6-phosphate:glutamate aminotransferase [Vetter 2013, van Straaten 2013]; ntdA [Vetter 2013, van Straaten 2013]

Protein in Bacillus subtilis 168: ntdA (O07566) [Vetter 2013]
Natural substrates and products in Bacillus subtilis 168: kanosamine 6-phosphate + 2-oxoglutarate -> 3-dehydro-D-glucose 6-phosphate + L-glutamate (the enzyme is involved in a kanosamine biosynthesis pathway) [Vetter 2013]
Substrates and products in Bacillus subtilis 168: kanosamine 6-phosphate + 2-oxoglutarate -> 3-dehydro-D-glucose 6-phosphate + L-glutamate [Vetter 2013]

References:
[Vetter 2013] Vetter, N.D.; Langill, D.M.; Anjum, S.; Boisvert-Martel, J.; Jagdhane, R.C.; Omene, E.; Zheng, H.; van Straaten, K.E.; Asiamah, I.; Krol, E.S.; Sanders, D.A.; Palmer, D.R. A previously unrecognized kanosamine biosynthesis pathway in Bacillus subtilis (2013), J. Am. Chem. Soc., 135, 5970-5973.
[van Straaten 2013] van Straaten, K.E.; Ko, J.B.; Jagdhane, R.; Anjum, S.; Palmer, D.R.; Sanders, D.A. The structure of NtdA, a sugar aminotransferase involved in the kanosamine biosynthetic pathway in Bacillus subtilis, reveals a new subclass of aminotransferases (2013), J. Biol. Chem., 288, 34121-34130.